Relations of Homo sapiens BTBD18 in Comparative Toxicogenomics Database, through Pathway Commons
This database curates links between chemicals and genes. Its gene-to-gene pairs are inferred by rule, often only because both genes are linked to the same chemical, so the cited papers may not show a direct effect.

BTBD18 has its expression controlled by TGFB1 [PMID 30165855].
BTBD18 is affected by 17beta-estradiol [PMID 30165855]; 2-palmitoylglycerol [PMID 37199045]; 4,4'-sulfonyldiphenol [PMID 31601247]; Aflatoxin B2 alpha [PMID 30157460]; benzo[a]pyrene [PMID 27901495]; bisphenol A [PMID 31601247, 31715268]; fulvestrant [PMID 31601247]; lead(0) [PMID 19921347]; valproic acid [PMID 29154799].